Protoporphyrin-IX biosynthesis in Lawsonia intracellularis (strain PHE/MN1-00)

Class: Porphyrin-containing compound metabolism

Sub-pathway: 5-aminolevulinate from L-glutamyl-tRNA(Glu)
Step 1 of 2: Glutamyl-tRNA reductase, gene hemA (LI0322), UniProt Q1MRJ8, EC 1.2.1.70
  (S)-4-amino-5-oxopentanoate + tRNA(Glu) + NADP(+) = L-glutamyl-tRNA(Glu) + NADPH + H(+) [RHEA:12344]
  Evidence for the pathway: by sequence model
Step 2 of 2: Glutamate-1-semialdehyde 2,1-aminomutase, gene hemL (LI0906), UniProt Q1MPW7, EC 5.4.3.8
  (S)-4-amino-5-oxopentanoate = 5-aminolevulinate [RHEA:14265]
  Cofactors: pyridoxal 5'-phosphate
  Location: Cytoplasm
  Evidence for the pathway: by sequence model

Sub-pathway: coproporphyrinogen-III from 5-aminolevulinate
Step 2 of 4: Porphobilinogen deaminase, gene hemC (LI1011), UniProt Q1MPL2, EC 2.5.1.61
  4 porphobilinogen + H2O = hydroxymethylbilane + 4 NH4(+) [RHEA:13185]
  Cofactors: dipyrromethane
  Evidence for the pathway: by sequence model
